Transport (pathway) (part 9 of 10)

ModelSEED model template for microbial. Each reaction is followed by the functional roles that bring it into a model.

H+ [inside] + GlcNAcp-alpha-octyl [outside] <=> H+ [outside] + GlcNAcp-alpha-octyl [inside] (rxn29844; gapfilling)
H+ [inside] + kdo2-lipid a [outside] <=> H+ [outside] + kdo2-lipid a [inside] (rxn29845; gapfilling)
H+ [inside] + linear alpha-glucan [outside] <=> H+ [outside] + linear alpha-glucan [inside] (rxn29846; gapfilling)
H+ [outside] + Cu [outside] <=> H+ [inside] + Cu [inside] (rxn29848; gapfilling)
H2O [inside] + ATP [inside] + Enterobactin [outside] => ADP [inside] + Phosphate [inside] + H+ [inside] + Enterobactin [inside] (rxn29849; gapfilling)
H+ [outside] + deltaH [outside] <=> H+ [inside] + deltaH [inside] (rxn29850; gapfilling)
H+ [outside] + Nucleotides [outside] <=> H+ [inside] + Nucleotides [inside] (rxn29851; gapfilling)
H+ [outside] + cAMP [outside] <=> H+ [inside] + cAMP [inside] (rxn29853; gapfilling)
H+ [outside] + CDP [outside] <=> H+ [inside] + CDP [inside] (rxn29854; gapfilling)
CTP [outside] + H+ [outside] <=> CTP [inside] + H+ [inside] (rxn29855; gapfilling)
H+ [outside] + dADP [outside] <=> H+ [inside] + dADP [inside] (rxn29856; gapfilling)
H+ [outside] + dATP [outside] <=> H+ [inside] + dATP [inside] (rxn29857; gapfilling)
H+ [outside] + dCDP [outside] <=> H+ [inside] + dCDP [inside] (rxn29858; gapfilling)
H+ [outside] + dCMP [outside] <=> H+ [inside] + dCMP [inside] (rxn29859; gapfilling)
H+ [outside] + dCTP [outside] <=> H+ [inside] + dCTP [inside] (rxn29860; gapfilling)
H+ [outside] + dGDP [outside] <=> H+ [inside] + dGDP [inside] (rxn29861; gapfilling)
H+ [outside] + dGMP [outside] <=> H+ [inside] + dGMP [inside] (rxn29862; gapfilling)
H+ [outside] + dGTP [outside] <=> H+ [inside] + dGTP [inside] (rxn29863; gapfilling)
H+ [outside] + dUDP [outside] <=> H+ [inside] + dUDP [inside] (rxn29864; gapfilling)
H+ [outside] + dUMP [outside] <=> H+ [inside] + dUMP [inside] (rxn29865; gapfilling)
H+ [outside] + dUTP [outside] <=> H+ [inside] + dUTP [inside] (rxn29866; gapfilling)
GTP [outside] + H+ [outside] <=> GTP [inside] + H+ [inside] (rxn29868; gapfilling)
H+ [outside] + IMP [outside] <=> H+ [inside] + IMP [inside] (rxn29869; gapfilling)
H+ [outside] + dTDP [outside] <=> H+ [inside] + dTDP [inside] (rxn29870; gapfilling)
H+ [outside] + TTP [outside] <=> H+ [inside] + TTP [inside] (rxn29871; gapfilling)
UTP [outside] + H+ [outside] <=> UTP [inside] + H+ [inside] (rxn29873; gapfilling)
Hexoses [outside] <=> Hexoses [inside] (rxn29875; gapfilling)
Oligosaccharides [outside] <=> Oligosaccharides [inside] (rxn29876; gapfilling)
Fructose [outside] <=> Fructose [inside] (rxn29877; gapfilling)
Polyamines [outside] <=> Polyamines [inside] (rxn29878; gapfilling)
Isochorismate [outside] <=> Isochorismate [inside] (rxn29879; gapfilling)
BIOPTERIN [outside] <=> BIOPTERIN [inside] (rxn29880; gapfilling)
D-Glucose [outside] <=> D-Glucose [inside] (rxn29881; gapfilling)
Sugar [outside] <=> Sugar [inside] (rxn29882; gapfilling)
1,2-Diacyl-sn-glycerol [outside] <=> 1,2-Diacyl-sn-glycerol [inside] (rxn29884; gapfilling)
1,2-dibutyrin [outside] <=> 1,2-dibutyrin [inside] (rxn29885; gapfilling)
H+ [outside] + Purines [outside] <=> H+ [inside] + Purines [inside] (rxn29886; gapfilling)
H+ [outside] + D-Glucose [outside] <=> H+ [inside] + D-Glucose [inside] (rxn29887; gapfilling)
Folate [inside] <=> Folate [outside] (rxn29888; gapfilling)
NUCLEOTIDE-SUGARS [outside] <=> NUCLEOTIDE-SUGARS [inside] (rxn29889; gapfilling)
2-phospho-4--cytidine5-diphospho-2-C-methyl-D-erythritol [outside] <=> 2-phospho-4--cytidine5-diphospho-2-C-methyl-D-erythritol [inside] (rxn29890; gapfilling)
4--cytidine5-diphospho-2-C-methyl-D-erythritol [outside] <=> 4--cytidine5-diphospho-2-C-methyl-D-erythritol [inside] (rxn29891; gapfilling)
ADPglucose [outside] <=> ADPglucose [inside] (rxn29892; gapfilling)
UDP-N-acetylmuramoyl-L-Ala-D-gamma-Glu-6-carboxy-L-Lys-(D-Ala)2 [outside] <=> UDP-N-acetylmuramoyl-L-Ala-D-gamma-Glu-6-carboxy-L-Lys-(D-Ala)2 [inside] (rxn29893; gapfilling)
UDPMurAc(oyl-L-Ala-D-gamma-Glu-L-Lys-D-Ala-D-Ala) [outside] <=> UDPMurAc(oyl-L-Ala-D-gamma-Glu-L-Lys-D-Ala-D-Ala) [inside] (rxn29894; gapfilling)
ADP ribose 1''-phosphate [outside] <=> ADP ribose 1''-phosphate [inside] (rxn29895; gapfilling)
UDP-Mur2Ac(oyl-L-Ala-g-D-Glu-L-Lys-D-Ala) [outside] <=> UDP-Mur2Ac(oyl-L-Ala-g-D-Glu-L-Lys-D-Ala) [inside] (rxn29896; gapfilling)
UDP-4-oxo-6-deoxy-D-glucose [outside] <=> UDP-4-oxo-6-deoxy-D-glucose [inside] (rxn29898; gapfilling)
ADP-ribose 1'',2''-phosphate [outside] <=> ADP-ribose 1'',2''-phosphate [inside] (rxn29899; gapfilling)
dTDPglucose [outside] <=> dTDPglucose [inside] (rxn29900; gapfilling)
dTDP-4-oxo-L-rhamnose [outside] <=> dTDP-4-oxo-L-rhamnose [inside] (rxn29901; gapfilling)
dTDP-rhamnose [outside] <=> dTDP-rhamnose [inside] (rxn29902; gapfilling)
GDP-4-dehydro-D-rhamnose [outside] <=> GDP-4-dehydro-D-rhamnose [inside] (rxn29903; gapfilling)
GDP-glucose [outside] <=> GDP-glucose [inside] (rxn29904; gapfilling)
GDP-L-galactose [outside] <=> GDP-L-galactose [inside] (rxn29905; gapfilling)
GDP-mannose [outside] <=> GDP-mannose [inside] (rxn29906; gapfilling)
UDP-2,3-bis(3-hydroxytetradecanoyl)glucosamine [outside] <=> UDP-2,3-bis(3-hydroxytetradecanoyl)glucosamine [inside] (rxn29907; gapfilling)
UDPgalacturonate [outside] <=> UDPgalacturonate [inside] (rxn29908; gapfilling)
UDP-xylose [outside] <=> UDP-xylose [inside] (rxn29909; gapfilling)
UDP-L-rhamnose [outside] <=> UDP-L-rhamnose [inside] (rxn29912; gapfilling)
UDP-3-O-(beta-hydroxymyristoyl)-N-acetylglucosamine [outside] <=> UDP-3-O-(beta-hydroxymyristoyl)-N-acetylglucosamine [inside] (rxn29914; gapfilling)
Monosaccharides [outside] <=> Monosaccharides [inside] (rxn29916; gapfilling)
Sugar-alcohols [outside] <=> Sugar-alcohols [inside] (rxn29917; gapfilling)
H2O [inside] + ATP [inside] + 2 Calcium [inside] <=> ADP [inside] + Phosphate [inside] + H+ [outside] + 2 Calcium [outside] (rxn30305; gapfilling)
Phosphate [inside] + 2-Phospho-D-glycerate [outside] <=> Phosphate [outside] + 2-Phospho-D-glycerate [inside] (rxn30450; gapfilling)
Phosphate [inside] + 3-Phosphoglycerate [outside] <=> Phosphate [outside] + 3-Phosphoglycerate [inside] (rxn30451; gapfilling)
H2O [inside] + ATP [inside] + Ciliatine [outside] => ADP [inside] + Phosphate [inside] + H+ [inside] + Ciliatine [inside] (rxn30453; gapfilling)
H+ [outside] + Ampicillin [inside] <=> H+ [inside] + Ampicillin [outside] (rxn30455; gapfilling)
H+ [outside] + Chloramphenicol [inside] <=> H+ [inside] + Chloramphenicol [outside] (rxn30460; gapfilling)
Chloramphenicol [outside] <=> Chloramphenicol [inside] (rxn30461; gapfilling)
H+ [outside] + Cefotaxime [inside] <=> H+ [inside] + Cefotaxime [outside] (rxn30464; gapfilling)
Citrate [outside] + Na+ [outside] <=> Citrate [inside] + Na+ [inside] (rxn30467; gapfilling)
H+ [outside] + Ciprofloxacin [inside] <=> H+ [inside] + Ciprofloxacin [outside] (rxn30470; gapfilling)
Ciprofloxacin [outside] <=> Ciprofloxacin [inside] (rxn30471; gapfilling)
H+ [outside] + ddca [outside] <=> H+ [inside] + ddca [inside] (rxn30477; gapfilling)
Formate [inside] + 2 H+ [outside] + Ubiquinone-8 [outside] => CO2 [inside] + H+ [inside] + Ubiquinol-8 [outside] (rxn30480; gapfilling)
CO2 [inside] + H+ [inside] + Menaquinol 8 [outside] => Formate [inside] + 2 H+ [outside] + Menaquinone 8 [outside] (rxn30481; gapfilling)
H+ [outside] + fluoroquinolone deriv [inside] <=> H+ [inside] + fluoroquinolone deriv [outside] (rxn30482; gapfilling)
fluoroquinolone deriv [outside] <=> fluoroquinolone deriv [inside] (rxn30483; gapfilling)
D-Glutamate [outside] + Na+ [outside] <=> D-Glutamate [inside] + Na+ [inside] (rxn30484; gapfilling)
lipopolysaccharide core in salmonella [inside] <=> lipopolysaccharide core in salmonella [outside] (rxn30493; gapfilling)
NAD [inside] + 3 H+ [outside] + Menaquinol 8 [inside] => NADH [inside] + 4 H+ [inside] + Menaquinone 8 [inside] (rxn30497; gapfilling)
H+ [inside] + Nitrate [inside] + Menaquinol 8 [outside] => H2O [inside] + Nitrite [inside] + Menaquinone 8 [outside] (rxn30502; gapfilling)
H+ [inside] + Nitrite [inside] + 3 Menaquinol 8 [outside] => 2 H2O [inside] + NH3 [inside] + 3 Menaquinone 8 [outside] (rxn30503; gapfilling)
H+ [inside] + Nitrite [inside] + 3 Ubiquinol-8 [outside] => 2 H2O [inside] + NH3 [inside] + 3 Ubiquinone-8 [outside] (rxn30504; gapfilling)
H+ [outside] + Undecaprenyl diphosphate galactose-rhamnose-mannose-abequose-acetyl [inside] <=> H+ [inside] + Undecaprenyl diphosphate galactose-rhamnose-mannose-abequose-acetyl [outside] (rxn30506; gapfilling)
H+ [outside] + octadecenoate [outside] <=> H+ [inside] + octadecenoate [inside] (rxn30508; gapfilling)
Oxaloacetate [inside] + H+ [outside] + 2 Na+ [inside] => CO2 [inside] + Pyruvate [inside] + 2 Na+ [outside] (rxn30509; gapfilling)
H+ [outside] + Penicillin G [inside] <=> H+ [inside] + Penicillin G [outside] (rxn30512; gapfilling)
Phosphate [inside] + Phosphoenolpyruvate [outside] <=> Phosphate [outside] + Phosphoenolpyruvate [inside] (rxn30513; gapfilling)
Na+ [outside] + (S,S)-Tartaric acid [outside] <=> Na+ [inside] + (S,S)-Tartaric acid [inside] (rxn30525; gapfilling)
Tartrate [outside] + Na+ [outside] <=> Tartrate [inside] + Na+ [inside] (rxn30526; gapfilling)
H+ [outside] + Tridecanoate [outside] <=> H+ [inside] + Tridecanoate [inside] (rxn30528; gapfilling)
H2S2O3 [inside] + Menaquinol 8 [outside] => H+ [inside] + Sulfite [inside] + H2S [inside] + Menaquinone 8 [outside] (rxn30529; gapfilling)
H2S2O3 [inside] + 2-Demethylmenaquinol 8 [outside] => H+ [inside] + Sulfite [inside] + H2S [inside] + 2-Demethylmenaquinone 8 [outside] (rxn30530; gapfilling)
Trithionate [outside] + Menaquinol 8 [inside] => Sulfite [outside] + H2S2O3 [outside] + Menaquinone 8 [inside] (rxn30531; gapfilling)
Trithionate [inside] + Ubiquinol-8 [outside] <=> Sulfite [inside] + H2S2O3 [inside] + Ubiquinone-8 [outside] (rxn30532; gapfilling)
Tetrathionate [outside] + Menaquinol 8 [inside] => 2 H2S2O3 [outside] + Menaquinone 8 [inside] (rxn30533; gapfilling)
Tetrathionate [inside] + Ubiquinol-8 [outside] <=> 2 H2S2O3 [inside] + Ubiquinone-8 [outside] (rxn30534; gapfilling)
NAD [inside] + CoA [inside] + 2-Oxoglutarate [inside] <=> NADH [inside] + CO2 [outside] + Succinyl-CoA [outside] (rxn30621; gapfilling)
H2O [inside] + Acetyl-CoA [outside] + Oxaloacetate [outside] => CoA [outside] + H+ [outside] + Citrate [outside] (rxn30641; gapfilling)
2 H+ [outside] + Ubiquinol-6 [outside] + 2 Cytochromes-C-Oxidized [outside] <=> 4 H+ [inside] + Q [outside] + 2 Cytochromes-C-Reduced [outside] (rxn30644; gapfilling)
O2 [inside] + 8 H+ [outside] + 4 Cytochromes-C-Reduced [outside] => 2 H2O [inside] + 4 H+ [inside] + 4 Cytochromes-C-Oxidized [outside] (rxn30645; gapfilling)
H2O [inside] + Fumarate [outside] <=> L-Malate [outside] (rxn30674; gapfilling)
NAD [inside] + D-threo-Isocitric acid [inside] => NADH [inside] + CO2 [outside] + 2-Oxoglutarate [inside] (rxn30716; gapfilling)
NAD [inside] + CoA [inside] + Pyruvate [outside] <=> NADH [inside] + CO2 [outside] + Acetyl-CoA [inside] (rxn30753; gapfilling)
ATP [inside] + CoA [outside] + Succinate [outside] => ADP [inside] + Phosphate [inside] + Succinyl-CoA [inside] (rxn31087; gapfilling)
Starch [inside] <=> Starch_biomass [outside] (rxn31111; gapfilling)
hn [outside] <=> hn [inside] (rxn31154; gapfilling)
2-Phospho-D-glycerate [inside] <=> 2-Phospho-D-glycerate [outside] (rxn31165; gapfilling)
alpha-D-Glucose 6-phosphate [inside] <=> alpha-D-Glucose 6-phosphate [outside] (rxn31166; gapfilling)
Glyceraldehyde3-phosphate [inside] <=> Glyceraldehyde3-phosphate [outside] (rxn31167; gapfilling)
3-Phosphoglycerate [inside] <=> 3-Phosphoglycerate [outside] (rxn31169; gapfilling)
NADH [inside] + 3 H+ [inside] + 2 Ascorbate radical [outside] => NAD [inside] + 2 L-Ascorbate [outside] (rxn31204; gapfilling)
H2O2 [inside] + L-Ascorbate [outside] + H+ [inside] => 2 H2O [inside] + Dehydroascorbate [outside] (rxn31205; gapfilling)
alpha-D-Glucose [outside] <=> D-Glucose [inside] (rxn31356; gapfilling)
Starch [inside] <=> Starch [outside] (rxn31357; gapfilling)
D-Ribulose 1,5-bisphosphate [inside] <=> D-Ribulose 1,5-bisphosphate [outside] (rxn31561; gapfilling)
Starch [inside] <=> C00369_biomass [outside] (rxn31640; gapfilling)
Ferrocytochrome b5 [inside] <=> Ferrocytochrome b5 [outside] (rxn31752; gapfilling)
Methanamine [inside] <=> Methanamine [outside] (rxn31759; gapfilling)
3-(2-propenoic acid)-4,6-hydroxy cyclohexa-2,5-dienone [inside] <=> 3-(2-propenoic acid)-4,6-hydroxy cyclohexa-2,5-dienone [outside] (rxn31764; gapfilling)
Vitamin E [inside] <=> Vitamin E [outside] (rxn31770; gapfilling)
2-Aceto-2-hydroxybutanoate [inside] <=> 2-Aceto-2-hydroxybutanoate [outside] (rxn31788; gapfilling)
Carbamate [inside] <=> Carbamate [outside] (rxn31793; gapfilling)
4-hydroxyproline [inside] <=> 4-hydroxyproline [outside] (rxn31794; gapfilling)
OPC4-CoA [inside] <=> OPC4-CoA [outside] (rxn31804; gapfilling)
L-Glutamyl-tRNA-Glu [inside] <=> L-Glutamyl-tRNA-Glu [outside] (rxn31805; gapfilling)
L-Galactono-1,4-lactone [inside] <=> L-Galactono-1,4-lactone [outside] (rxn31818; gapfilling)
IAA-Ala [inside] <=> IAA-Ala [outside] (rxn31819; gapfilling)
10-Formyltetrahydrofolate [inside] <=> 10-Formyltetrahydrofolate [outside] (rxn31828; gapfilling)
Naphthyl-2-methyl-succinyl-CoA [inside] <=> Naphthyl-2-methyl-succinyl-CoA [outside] (rxn31843; gapfilling)
2,3-Dihydroxy-isovalerate [inside] <=> 2,3-Dihydroxy-isovalerate [outside] (rxn31849; gapfilling)
N-Succinyl-L-glutamate 5-semialdehyde [inside] <=> N-Succinyl-L-glutamate 5-semialdehyde [outside] (rxn31852; gapfilling)
CDPethanolamine [inside] <=> CDPethanolamine [outside] (rxn31874; gapfilling)
Sphinganine [inside] <=> Sphinganine [outside] (rxn31884; gapfilling)
Succinylbenzoyl-CoA [inside] <=> Succinylbenzoyl-CoA [outside] (rxn31897; gapfilling)
2-hydroxybenzoyl-CoA [inside] <=> 2-hydroxybenzoyl-CoA [outside] (rxn31898; gapfilling)
1-18:1-2-16:0-digalactosyldiacylglycerol [inside] <=> 1-18:1-2-16:0-digalactosyldiacylglycerol [outside] (rxn31909; gapfilling)
(2E)-Hexadecenoyl-CoA [inside] <=> (2E)-Hexadecenoyl-CoA [outside] (rxn31916; gapfilling)
Thiamine phosphate [inside] <=> Thiamine phosphate [outside] (rxn31927; gapfilling)
L-3-Cyanoalanine [inside] <=> L-3-Cyanoalanine [outside] (rxn31937; gapfilling)
N-Acetylputrescine [inside] <=> N-Acetylputrescine [outside] (rxn31941; gapfilling)
OPC4-trans-2-enoyl-CoA [inside] <=> OPC4-trans-2-enoyl-CoA [outside] (rxn31943; gapfilling)
FMN [inside] <=> FMN [outside] (rxn31949; gapfilling)
OPC6-CoA [inside] <=> OPC6-CoA [outside] (rxn31967; gapfilling)
Reduced electron-transferring flavoprotein [inside] <=> Reduced electron-transferring flavoprotein [outside] (rxn31969; gapfilling)
Imidazolone acetate [inside] <=> Imidazolone acetate [outside] (rxn31989; gapfilling)
beta-Carotene [inside] <=> beta-Carotene [outside] (rxn31999; gapfilling)
Reduced rubredoxin [inside] <=> Reduced rubredoxin [outside] (rxn32000; gapfilling)
Tryptamine [inside] <=> Tryptamine [outside] (rxn32033; gapfilling)
Sphingoid [inside] <=> Sphingoid [outside] (rxn32034; gapfilling)
Pyridoxine phosphate [inside] <=> Pyridoxine phosphate [outside] (rxn32037; gapfilling)
IAA-Leu [inside] <=> IAA-Leu [outside] (rxn32046; gapfilling)
3-Dehydroteasterone [inside] <=> 3-Dehydroteasterone [outside] (rxn32059; gapfilling)
1-(9Z,12Z-octadecadienoyl)-2-hexadecanoyl-3-O-beta-D-galactosyl-sn-glycerol [inside] <=> 1-(9Z,12Z-octadecadienoyl)-2-hexadecanoyl-3-O-beta-D-galactosyl-sn-glycerol [outside] (rxn32061; gapfilling)
H+ [outside] + SALC [inside] <=> H+ [inside] + SALC [outside] (rxn32067; gapfilling)
6-Deoxoteasterone [inside] <=> 6-Deoxoteasterone [outside] (rxn32075; gapfilling)
cis-2-Methylaconitate [inside] <=> cis-2-Methylaconitate [outside] (rxn32077; gapfilling)
N2-Succinyl-L-arginine [inside] <=> N2-Succinyl-L-arginine [outside] (rxn32080; gapfilling)
tRNA-Glu [inside] <=> tRNA-Glu [outside] (rxn32082; gapfilling)
Terephthalate [inside] <=> Terephthalate [outside] (rxn32096; gapfilling)
D-Xylulose5-phosphate [inside] <=> D-Xylulose5-phosphate [outside] (rxn32097; gapfilling)
Reducedferredoxin [inside] <=> Reducedferredoxin [outside] (rxn32106; gapfilling)
L-Fucose 1-phosphate [inside] <=> L-Fucose 1-phosphate [outside] (rxn32115; gapfilling)
L-erythro-4-Hydroxyglutamate [inside] <=> L-erythro-4-Hydroxyglutamate [outside] (rxn32134; gapfilling)
Inositol 1,2,3,5,6-pentakisphosphate [inside] <=> Inositol 1,2,3,5,6-pentakisphosphate [outside] (rxn32135; gapfilling)
Selenide [inside] <=> Selenide [outside] (rxn32137; gapfilling)
Tretin M [inside] <=> Tretin M [outside] (rxn32151; gapfilling)
1D-myo-inositol (1,2,3,5,6) pentakisphosphate [inside] <=> 1D-myo-inositol (1,2,3,5,6) pentakisphosphate [outside] (rxn32162; gapfilling)
Oxidized-Flavoproteins [inside] <=> Oxidized-Flavoproteins [outside] (rxn32169; gapfilling)
1-Alkenyl-2-acylglycerol [inside] <=> 1-Alkenyl-2-acylglycerol [outside] (rxn32172; gapfilling)
Cytochromes-C-Oxidized [inside] <=> Cytochromes-C-Oxidized [outside] (rxn32182; gapfilling)
Androstenedione [inside] <=> Androstenedione [outside] (rxn32183; gapfilling)
6-Deoxocathasterone [inside] <=> 6-Deoxocathasterone [outside] (rxn32184; gapfilling)
L-PHOSPHATIDATE [inside] <=> L-PHOSPHATIDATE [outside] (rxn32214; gapfilling)
Protein C-terminal S-farnesyl-L-cysteine [inside] <=> Protein C-terminal S-farnesyl-L-cysteine [outside] (rxn32217; gapfilling)
Phosphate [outside] + alpha-D-Glucose 6-phosphate [inside] <=> Phosphate [inside] + alpha-D-Glucose 6-phosphate [outside] (rxn32224; gapfilling)
1-(9Z-octadecenoyl)-2-(7Z,10Z-hexadecadienoyl)-3-O-beta-D-galactosyl-sn-glycerol [inside] <=> 1-(9Z-octadecenoyl)-2-(7Z,10Z-hexadecadienoyl)-3-O-beta-D-galactosyl-sn-glycerol [outside] (rxn32240; gapfilling)
Phosphodimethylethanolamine [inside] <=> Phosphodimethylethanolamine [outside] (rxn32250; gapfilling)
Sedoheptulose 1,7-bisphosphate [inside] <=> Sedoheptulose 1,7-bisphosphate [outside] (rxn32263; gapfilling)
1-18:3-2-16:0-digalactosyldiacylglycerol [inside] <=> 1-18:3-2-16:0-digalactosyldiacylglycerol [outside] (rxn32274; gapfilling)
2-Acetamido-5-oxopentanoate [inside] <=> 2-Acetamido-5-oxopentanoate [outside] (rxn32284; gapfilling)
5-Hydroxyferulate [inside] <=> 5-Hydroxyferulate [outside] (rxn32302; gapfilling)
N-Acetyl-D-glucosamine 6-phosphate [inside] <=> N-Acetyl-D-glucosamine 6-phosphate [outside] (rxn32306; gapfilling)
L-4-Hydroxyglutamatesemialdehyde [inside] <=> L-4-Hydroxyglutamatesemialdehyde [outside] (rxn32313; gapfilling)
S-Adenosylmethioninamine [inside] <=> S-Adenosylmethioninamine [outside] (rxn32317; gapfilling)
GAR [inside] <=> GAR [outside] (rxn32322; gapfilling)
2-trans-Hexadecenal [inside] <=> 2-trans-Hexadecenal [outside] (rxn32340; gapfilling)
2-Oxoglutaramate [inside] <=> 2-Oxoglutaramate [outside] (rxn32346; gapfilling)
dTDP-4-oxo-L-rhamnose [inside] <=> dTDP-4-oxo-L-rhamnose [outside] (rxn32353; gapfilling)
3-Hydroxyisobutyryl-CoA [inside] <=> 3-Hydroxyisobutyryl-CoA [outside] (rxn32354; gapfilling)
Aniline [inside] <=> Aniline [outside] (rxn32360; gapfilling)
beta-Tocopherol [inside] <=> beta-Tocopherol [outside] (rxn32366; gapfilling)
1-(9Z,12Z,15Z-octadecatrienoyl)-2-(7Z-hexadecenoyl)-3-O-beta-D-galactosyl-sn-glycerol [inside] <=> 1-(9Z,12Z,15Z-octadecatrienoyl)-2-(7Z-hexadecenoyl)-3-O-beta-D-galactosyl-sn-glycerol [outside] (rxn32373; gapfilling)
2-Polyprenyl-6-methoxyphenol [inside] <=> 2-Polyprenyl-6-methoxyphenol [outside] (rxn32392; gapfilling)
2,4,6-Trihydroxybenzophenone [inside] <=> 2,4,6-Trihydroxybenzophenone [outside] (rxn32403; gapfilling)
1,2-Diacyl-sn-glycerol [inside] <=> 1,2-Diacyl-sn-glycerol [outside] (rxn32410; gapfilling)
1,2-Dihydronaphthalene-1,2-diol [inside] <=> 1,2-Dihydronaphthalene-1,2-diol [outside] (rxn32429; gapfilling)
Acrylate [inside] <=> Acrylate [outside] (rxn32437; gapfilling)
Oxidized-hemoproteins [inside] <=> Oxidized-hemoproteins [outside] (rxn32439; gapfilling)
Methylmalonate [inside] <=> Methylmalonate [outside] (rxn32445; gapfilling)
SHCHC [inside] <=> SHCHC [outside] (rxn32465; gapfilling)
trans-lycopene [inside] <=> trans-lycopene [outside] (rxn32472; gapfilling)
3-Hydroxybenzoate [inside] <=> 3-Hydroxybenzoate [outside] (rxn32474; gapfilling)
C25-Allenic-apo-aldehyde [inside] <=> C25-Allenic-apo-aldehyde [outside] (rxn32476; gapfilling)
(22R,23R)-22,23-Dihydroxy-campest-4-en-3-one [inside] <=> (22R,23R)-22,23-Dihydroxy-campest-4-en-3-one [outside] (rxn32489; gapfilling)
5-Formyluracil [inside] <=> 5-Formyluracil [outside] (rxn32495; gapfilling)
IAA methyl ester [inside] <=> IAA methyl ester [outside] (rxn32498; gapfilling)
L-Glutamate [outside] + L-Proline [inside] <=> L-Glutamate [inside] + L-Proline [outside] (rxn32502; gapfilling)
3-Oxopropanoate [inside] <=> 3-Oxopropanoate [outside] (rxn32503; gapfilling)
Ferulaldehyde [inside] <=> Ferulaldehyde [outside] (rxn32505; gapfilling)
(S)-2-Acetolactate [inside] <=> (S)-2-Acetolactate [outside] (rxn32510; gapfilling)
Oleoyl-CoA [inside] <=> Oleoyl-CoA [outside] (rxn32522; gapfilling)
Sedoheptulose7-phosphate [inside] <=> Sedoheptulose7-phosphate [outside] (rxn32530; gapfilling)
Plasmenylethanolamine [inside] <=> Plasmenylethanolamine [outside] (rxn32537; gapfilling)
Lecithin [inside] <=> Lecithin [outside] (rxn32547; gapfilling)
1-(9Z-octadecenoyl)-2-(7Z,10Z,13Z-hexadecatrienoyl)-3-O-beta-D-galactosyl-sn-glycerol [inside] <=> 1-(9Z-octadecenoyl)-2-(7Z,10Z,13Z-hexadecatrienoyl)-3-O-beta-D-galactosyl-sn-glycerol [outside] (rxn32563; gapfilling)
Propionyl-CoA [inside] <=> Propionyl-CoA [outside] (rxn32564; gapfilling)
Chorismate [inside] <=> Chorismate [outside] (rxn32592; gapfilling)
5-Hydroxy-2-oxo-4-ureido-2,5-dihydro-1H-imidazole-5-carboxylate [inside] <=> 5-Hydroxy-2-oxo-4-ureido-2,5-dihydro-1H-imidazole-5-carboxylate [outside] (rxn32610; gapfilling)
3-Oxohexanoyl-CoA [inside] <=> 3-Oxohexanoyl-CoA [outside] (rxn32618; gapfilling)
Reduced-hemoproteins [inside] <=> Reduced-hemoproteins [outside] (rxn32627; gapfilling)
5-Formyltetrahydrofolate [inside] <=> 5-Formyltetrahydrofolate [outside] (rxn32628; gapfilling)
Protein C-terminal S-farnesyl-L-cysteine methyl ester [inside] <=> Protein C-terminal S-farnesyl-L-cysteine methyl ester [outside] (rxn32639; gapfilling)
Caffeyl aldehyde [inside] <=> Caffeyl aldehyde [outside] (rxn32650; gapfilling)
3-phosphoadenylylsulfate [inside] <=> 3-phosphoadenylylsulfate [outside] (rxn32662; gapfilling)
5-O--1-Carboxyvinyl-3-phosphoshikimate [inside] <=> 5-O--1-Carboxyvinyl-3-phosphoshikimate [outside] (rxn32664; gapfilling)
Linoleoyl-CoA [inside] <=> Linoleoyl-CoA [outside] (rxn32669; gapfilling)
Oxidized-Ferroproteins [inside] <=> Oxidized-Ferroproteins [outside] (rxn32681; gapfilling)
Methacrylyl-CoA [inside] <=> Methacrylyl-CoA [outside] (rxn32689; gapfilling)
OPC8-3-ketoacyl-CoA [inside] <=> OPC8-3-ketoacyl-CoA [outside] (rxn32691; gapfilling)
GDP-L-fucose [inside] <=> GDP-L-fucose [outside] (rxn32707; gapfilling)
Geranylgeranyl diphosphate [inside] <=> Geranylgeranyl diphosphate [outside] (rxn32719; gapfilling)
2-Hydroxyethyl-ThPP [inside] <=> 2-Hydroxyethyl-ThPP [outside] (rxn32729; gapfilling)
(2E)-Hexadecenoyl-[acp] [inside] <=> (2E)-Hexadecenoyl-[acp] [outside] (rxn32732; gapfilling)
OPC6-3-ketoacyl-CoA [inside] <=> OPC6-3-ketoacyl-CoA [outside] (rxn32741; gapfilling)
L-Aspartate4-semialdehyde [inside] <=> L-Aspartate4-semialdehyde [outside] (rxn32742; gapfilling)
1-(9Z-octadecenoyl)-2-hexadecanoyl-3-O-beta-D-galactosyl-sn-glycerol [inside] <=> 1-(9Z-octadecenoyl)-2-hexadecanoyl-3-O-beta-D-galactosyl-sn-glycerol [outside] (rxn32763; gapfilling)
6-Phosphosucrose [inside] <=> 6-Phosphosucrose [outside] (rxn32764; gapfilling)
e- [inside] <=> e- [outside] (rxn32771; gapfilling)
6-Phospho-D-gluconate [inside] <=> 6-Phospho-D-gluconate [outside] (rxn32772; gapfilling)
1-Alkyl-sn-glycero-3-phosphocholine [inside] <=> 1-Alkyl-sn-glycero-3-phosphocholine [outside] (rxn32783; gapfilling)
1-18:2-2-16:0-digalactosyldiacylglycerol [inside] <=> 1-18:2-2-16:0-digalactosyldiacylglycerol [outside] (rxn32784; gapfilling)
5-Hydroxyisourate [inside] <=> 5-Hydroxyisourate [outside] (rxn32811; gapfilling)
N6-Dimethylallyladenine [inside] <=> N6-Dimethylallyladenine [outside] (rxn32832; gapfilling)
Phosphocholine [inside] <=> Phosphocholine [outside] (rxn32846; gapfilling)
OPC4-3-ketoacyl-CoA [inside] <=> OPC4-3-ketoacyl-CoA [outside] (rxn32890; gapfilling)
5-Hydroxymethyluracil [inside] <=> 5-Hydroxymethyluracil [outside] (rxn32892; gapfilling)
Dimethylacryloyl-CoA [inside] <=> Dimethylacryloyl-CoA [outside] (rxn32894; gapfilling)
PGF2a [inside] <=> PGF2a [outside] (rxn32895; gapfilling)
CPD-171 [inside] <=> CPD-171 [outside] (rxn32904; gapfilling)
3-Methylglutaconyl-CoA [inside] <=> 3-Methylglutaconyl-CoA [outside] (rxn32905; gapfilling)
Aminoacetone [inside] <=> Aminoacetone [outside] (rxn32908; gapfilling)
3-Hydroxyanthranilate [inside] <=> 3-Hydroxyanthranilate [outside] (rxn32916; gapfilling)
Provitamin D3 [inside] <=> Provitamin D3 [outside] (rxn32922; gapfilling)
1-(9Z,12Z-octadecadienoyl)-2-(7Z-hexadecenoyl)-3-O-beta-D-galactosyl-sn-glycerol [inside] <=> 1-(9Z,12Z-octadecadienoyl)-2-(7Z-hexadecenoyl)-3-O-beta-D-galactosyl-sn-glycerol [outside] (rxn32925; gapfilling)
1,4-Dihydroxy-2-naphthoyl-CoA [inside] <=> 1,4-Dihydroxy-2-naphthoyl-CoA [outside] (rxn32930; gapfilling)
Phosphatidylinositol-4,5-bisphosphate [inside] <=> Phosphatidylinositol-4,5-bisphosphate [outside] (rxn32948; gapfilling)
Ubiquinone-8 [inside] <=> Ubiquinone-8 [outside] (rxn32949; gapfilling)
3'-Phosphoadenylylselenate [inside] <=> 3'-Phosphoadenylylselenate [outside] (rxn32957; gapfilling)
Phosphatidylinositol-3,4,5-trisphosphate [inside] <=> Phosphatidylinositol-3,4,5-trisphosphate [outside] (rxn32958; gapfilling)
3-Dehydro-6-deoxoteasterone [inside] <=> 3-Dehydro-6-deoxoteasterone [outside] (rxn32959; gapfilling)
Inositol 1,3,4,5-tetrakisphosphate [inside] <=> Inositol 1,3,4,5-tetrakisphosphate [outside] (rxn32963; gapfilling)
Arachidonyl-CoA [inside] <=> Arachidonyl-CoA [outside] (rxn32964; gapfilling)
Naphthyl-2-oxomethyl-succinyl-CoA [inside] <=> Naphthyl-2-oxomethyl-succinyl-CoA [outside] (rxn32976; gapfilling)
Selenite [inside] <=> Selenite [outside] (rxn32983; gapfilling)
L-Galactose [inside] <=> L-Galactose [outside] (rxn32986; gapfilling)
3-Sulfinoalanine [inside] <=> 3-Sulfinoalanine [outside] (rxn32994; gapfilling)
Mercaptopyruvate [inside] <=> Mercaptopyruvate [outside] (rxn32999; gapfilling)
Cerebroside [inside] <=> Cerebroside [outside] (rxn33002; gapfilling)
gamma-Carotene [inside] <=> gamma-Carotene [outside] (rxn33009; gapfilling)
(CH3)2NH [inside] <=> (CH3)2NH [outside] (rxn33011; gapfilling)
S-Formylglutathione [inside] <=> S-Formylglutathione [outside] (rxn33017; gapfilling)
1-O-Sinapoyl-beta-D-glucose [inside] <=> 1-O-Sinapoyl-beta-D-glucose [outside] (rxn33020; gapfilling)
KDO [inside] <=> KDO [outside] (rxn33022; gapfilling)
Benzyl cyanide [inside] <=> Benzyl cyanide [outside] (rxn33026; gapfilling)
5,7,24(28)-Ergostatrienol [inside] <=> 5,7,24(28)-Ergostatrienol [outside] (rxn33030; gapfilling)
Phosphatidyl-N-dimethylethanolamine [inside] <=> Phosphatidyl-N-dimethylethanolamine [outside] (rxn33048; gapfilling)
Tiglyl-CoA [inside] <=> Tiglyl-CoA [outside] (rxn33056; gapfilling)
Hexadecanal [inside] <=> Hexadecanal [outside] (rxn33089; gapfilling)
(E)-geranyl phosphate [inside] <=> (E)-geranyl phosphate [outside] (rxn33100; gapfilling)
dTDP-4-oxo-6-deoxy-D-glucose [inside] <=> dTDP-4-oxo-6-deoxy-D-glucose [outside] (rxn33101; gapfilling)
Inositol 4-phosphate [inside] <=> Inositol 4-phosphate [outside] (rxn33102; gapfilling)
2'-Hydroxyferulic acid [inside] <=> 2'-Hydroxyferulic acid [outside] (rxn33107; gapfilling)
3-Methylbut-2-enal [inside] <=> 3-Methylbut-2-enal [outside] (rxn33112; gapfilling)
5-O-Caffeoylshikimic acid [inside] <=> 5-O-Caffeoylshikimic acid [outside] (rxn33126; gapfilling)
2-hydroxy-2-methylbutyronitrile [inside] <=> 2-hydroxy-2-methylbutyronitrile [outside] (rxn33153; gapfilling)
3-Hydroxyisobutyrate [inside] <=> 3-Hydroxyisobutyrate [outside] (rxn33156; gapfilling)
galacturonate [inside] <=> galacturonate [outside] (rxn33158; gapfilling)
Retinol [inside] <=> Retinol [outside] (rxn33167; gapfilling)
Selenocystathionine [inside] <=> Selenocystathionine [outside] (rxn33198; gapfilling)
4-Phospho-L-aspartate [inside] <=> 4-Phospho-L-aspartate [outside] (rxn33202; gapfilling)
p-Coumaraldehyde [inside] <=> p-Coumaraldehyde [outside] (rxn33204; gapfilling)
O-Phospho-L-homoserine [inside] <=> O-Phospho-L-homoserine [outside] (rxn33214; gapfilling)
Dehydroascorbate [inside] <=> Dehydroascorbate [outside] (rxn33215; gapfilling)
Oxidizedferredoxin [inside] <=> Oxidizedferredoxin [outside] (rxn33219; gapfilling)
L-Cysteate [inside] <=> L-Cysteate [outside] (rxn33226; gapfilling)
2-Hydroxy-3-keto-5-methylthiopentenyl-1-phosphate [inside] <=> 2-Hydroxy-3-keto-5-methylthiopentenyl-1-phosphate [outside] (rxn33236; gapfilling)
O-Acetyl-L-homoserine [inside] <=> O-Acetyl-L-homoserine [outside] (rxn33254; gapfilling)
2-Methylbutyryl-CoA [inside] <=> 2-Methylbutyryl-CoA [outside] (rxn33257; gapfilling)
Pyridoxamine phosphate [inside] <=> Pyridoxamine phosphate [outside] (rxn33278; gapfilling)
Arachidonate [inside] <=> Arachidonate [outside] (rxn33309; gapfilling)
Glutaconyl-1-CoA [inside] <=> Glutaconyl-1-CoA [outside] (rxn33326; gapfilling)
3-Indoleacetonitrile [inside] <=> 3-Indoleacetonitrile [outside] (rxn33336; gapfilling)
Naphthalene-1,4-diol [inside] <=> Naphthalene-1,4-diol [outside] (rxn33344; gapfilling)
3-Oxodecanoyl-CoA [inside] <=> 3-Oxodecanoyl-CoA [outside] (rxn33358; gapfilling)
3-Polyprenyl-4-hydroxy-5-methoxybenzoate [inside] <=> 3-Polyprenyl-4-hydroxy-5-methoxybenzoate [outside] (rxn33362; gapfilling)
3-Phosphonooxypyruvate [inside] <=> 3-Phosphonooxypyruvate [outside] (rxn33366; gapfilling)
Inositol 3,4,5,6-tetrakisphosphate [inside] <=> Inositol 3,4,5,6-tetrakisphosphate [outside] (rxn33369; gapfilling)
Ferricytochrome b5 [inside] <=> Ferricytochrome b5 [outside] (rxn33371; gapfilling)
3-Hydroxy-L-1-pyrroline-5-carboxylate [inside] <=> 3-Hydroxy-L-1-pyrroline-5-carboxylate [outside] (rxn33379; gapfilling)
Homocysteine [inside] <=> Homocysteine [outside] (rxn33393; gapfilling)
Oxidized rubredoxin [inside] <=> Oxidized rubredoxin [outside] (rxn33421; gapfilling)
Reduced-Ferroproteins [inside] <=> Reduced-Ferroproteins [outside] (rxn33422; gapfilling)
2-methyl-3-hydroxy-butyryl-CoA [inside] <=> 2-methyl-3-hydroxy-butyryl-CoA [outside] (rxn33457; gapfilling)
1,3-diphosphateglycerate [inside] <=> 1,3-diphosphateglycerate [outside] (rxn33459; gapfilling)
S-(Hydroxymethyl)glutathione [inside] <=> S-(Hydroxymethyl)glutathione [outside] (rxn33460; gapfilling)
1-Phospho-alpha-D-glucuronate [inside] <=> 1-Phospho-alpha-D-glucuronate [outside] (rxn33466; gapfilling)
3-Hydroxypropanoyl-CoA [inside] <=> 3-Hydroxypropanoyl-CoA [outside] (rxn33473; gapfilling)
3-Indoleacetaldoxime [inside] <=> 3-Indoleacetaldoxime [outside] (rxn33482; gapfilling)
Linoleate [inside] <=> Linoleate [outside] (rxn33504; gapfilling)
(2Z)-3-(3,4-dihydroxyphenyl)prop-2-enoic acid [inside] <=> (2Z)-3-(3,4-dihydroxyphenyl)prop-2-enoic acid [outside] (rxn33510; gapfilling)
3-Oxo-2-methylpropanoate [inside] <=> 3-Oxo-2-methylpropanoate [outside] (rxn33511; gapfilling)
Isopentenyl adenosine [inside] <=> Isopentenyl adenosine [outside] (rxn33521; gapfilling)
Indolylmethylthiohydroximate [inside] <=> Indolylmethylthiohydroximate [outside] (rxn33523; gapfilling)
Cytochrome c2+ [inside] <=> Cytochrome c2+ [outside] (rxn33525; gapfilling)
AIR [inside] <=> AIR [outside] (rxn33535; gapfilling)
Nitrobenzol [inside] <=> Nitrobenzol [outside] (rxn33545; gapfilling)
UDP-L-arabinose [inside] <=> UDP-L-arabinose [outside] (rxn33555; gapfilling)
Desmosterol [inside] <=> Desmosterol [outside] (rxn33561; gapfilling)
N-acetyl-glucosamine-1-phosphate [inside] <=> N-acetyl-glucosamine-1-phosphate [outside] (rxn33562; gapfilling)
Selenohomocysteine [inside] <=> Selenohomocysteine [outside] (rxn33565; gapfilling)
2-Acetyl-1-alkyl-sn-glycero-3-phosphocholine [inside] <=> 2-Acetyl-1-alkyl-sn-glycero-3-phosphocholine [outside] (rxn33578; gapfilling)
Phosphatidylinositol 4-phosphate [inside] <=> Phosphatidylinositol 4-phosphate [outside] (rxn33579; gapfilling)
Digalactosylceramide [inside] <=> Digalactosylceramide [outside] (rxn33599; gapfilling)
N-methyl-beta-alanine [inside] <=> N-methyl-beta-alanine [outside] (rxn33601; gapfilling)
Hydroxypyruvate [inside] <=> Hydroxypyruvate [outside] (rxn33611; gapfilling)
indol-3-ylacetothiohydroxamate-O-sulfonate [inside] <=> indol-3-ylacetothiohydroxamate-O-sulfonate [outside] (rxn33625; gapfilling)